Lipoprotein biosynthesis (signal peptide cleavage) in Streptococcus thermophilus (strain CNRZ 1066)

Class: Protein modification

Member: Lipoprotein signal peptidase, gene lspA (str0521), UniProt Q5M0X5, EC 3.4.23.36
  Release of signal peptides from bacterial membrane prolipoproteins. Hydrolyzes -Xaa-Yaa-Zaa-|-(S,diacylglyceryl)Cys-, in which Xaa is hydrophobic (preferably Leu), and Yaa (Ala or Ser) and Zaa (Gly or Ala) have small, neutral side chains.
  Location: Cell membrane; Multi-pass membrane protein
  Function: This protein specifically catalyzes the removal of signal peptides from prolipoproteins.
  Evidence for the pathway: by sequence model
